PRO2 (SGD:S000005850)
Organism: Saccharomyces cerevisiae S288C
Type: Gene Ontology causal activity model

Annotated activities:
- PRO2 has glutamate-5-semialdehyde dehydrogenase (NADP+) activity [direct assay: PMID 12513997]
- PRO2 acts in L-proline biosynthetic process [direct assay: PMID 12513997]
Other statements:
- PRO2 (located in cytoplasm) [high throughput direct assay: PMID 11914276]
- PRO2 (located in cytosol) [direct assay: PMID 25112878]
- PRO2 (located in nucleus) [high throughput direct assay: PMID 14562095]